A biochemical reaction

Equation:
(S)-4-Hydroxymandelate + Oxygen <=> 4-Hydroxyphenylglyoxylate + Hydrogen peroxide

Compounds:
* Oxygen (C00007, O2)
* Hydrogen peroxide (C00027, H2O2)
* (S)-4-Hydroxymandelate (C03198, C8H8O4)
* 4-Hydroxyphenylglyoxylate (C03590, C8H6O4)

Substrate-product pairs:
* (S)-4-Hydroxymandelate / 4-Hydroxyphenylglyoxylate (RC00240)
* Oxygen / Hydrogen peroxide (RC02755)

Pathways:
* Monobactam biosynthesis (map00261)
* Biosynthesis of vancomycin group antibiotics (map01055)
* Metabolic pathways (map01100)
* Biosynthesis of secondary metabolites (map01110)

This reaction is (S)-4-hydroxymandelate:oxygen 1-oxidoreductase.
KEGG reaction R06633

Enzymes:
* 4-hydroxymandelate oxidase (EC 1.1.3.46)

Orthologs:
* 4-hydroxymandelate oxidase (hmo, nocN, K16422)

Cross-references:
* RHEA: 41230
